Organism: Homo sapiens

Regulation collected from pathway and interaction resources:
1. ITCH (E3 ubiquitin-protein ligase Itchy homolog) acts on [this gene product] [ACSN, BioGRID, HINT, Lit-BM-17; PMID 20068034, 35811256, 26527736, 29378950, 38270169]
2. MAPK1 (Mitogen-activated protein kinase 1) inhibits [this gene product] [PhosphoSite, SIGNOR; PMID 30410860, 31320475]
3. PRKAA1 (5'-AMP-activated protein kinase catalytic subunit alpha-1) acts on [this gene product] [PhosphoSite; PMID 23453806]
4. PRKAA1+PRKAA2+PRKAB1+PRKAB2+PRKAG1+PRKAG2+PRKAG3 complex inhibits [this gene product] [SIGNOR; PMID 23453806]
5. Signalling regulators without a cited paper, each acts on [this gene product]: MAPK14 [PhosphoSite]
6. Signalling regulators without a cited paper, each activates [this gene product]: TGFB1 [Wang]
7. MLXIPL (Carbohydrate-responsive element-binding protein) induces transcription of [this gene product] [ExTRI, NTNU.Curated, TRRUST, DoRothEA confidence D; PMID 19411249, 22194917, 22338092, 22382520, 22442301, 23803610, 24037087]
8. MLX (Max-like protein X) induces transcription of [this gene product] [ExTRI, NTNU.Curated; PMID 18458340, 19246513, 19706488, 21192937, 21908621, 22561086]
9. MLXIP (MLX-interacting protein) induces transcription of [this gene product] [ExTRI, NTNU.Curated; PMID 18458340, 19246513, 19706488, 21192937, 21779470, 21908621]
10. FOXO1 (Forkhead box protein O1) activates (majority of sources) or inhibits [this gene product] [ARACNe-GTEx, ExTRI, GEREDB, NTNU.Curated, TFactS, TRRUST, DoRothEA confidence A; PMID 18301748, 19690465, 23803610, 24112473]
11. FOXO3 (Forkhead box protein O3) induces transcription of [this gene product] [ARACNe-GTEx, DoRothEA-A, ExTRI, GEREDB, HOCOMOCO, HTRI, HTRIdb, TRRUST, DoRothEA confidence A; PMID 18226221, 19690465, 20656682]
12. AR (Androgen receptor) regulates transcription of [this gene product] [HTRIdb; PMID 20610535]
13. ESR1 (Estrogen receptor) regulates transcription of [this gene product] [HTRIdb; PMID 18414489]
14. FOS (Protein c-Fos) induces transcription of [this gene product] [ExTRI, NTNU.Curated, PAZAR, DoRothEA confidence D; PMID 18848838]
15. FOSB+JUN complex induces transcription of [this gene product] [ExTRI, NTNU.Curated; PMID 18848838]
16. FOSB+JUNB complex induces transcription of [this gene product] [ExTRI, NTNU.Curated; PMID 18848838]
17. FOSB+JUND complex induces transcription of [this gene product] [ExTRI, NTNU.Curated; PMID 18848838]
18. FOSL1+JUN complex induces transcription of [this gene product] [ExTRI, NTNU.Curated; PMID 18848838]
19. FOSL1+JUNB complex induces transcription of [this gene product] [ExTRI, NTNU.Curated; PMID 18848838]
20. FOSL1+JUND complex induces transcription of [this gene product] [ExTRI, NTNU.Curated; PMID 18848838]
21. FOSL2+JUN complex induces transcription of [this gene product] [ExTRI, NTNU.Curated; PMID 18848838]
22. FOSL2+JUNB complex induces transcription of [this gene product] [ExTRI, NTNU.Curated; PMID 18848838]
23. FOSL2+JUND complex induces transcription of [this gene product] [ExTRI, NTNU.Curated; PMID 18848838]
24. FOS+JUN complex induces transcription of [this gene product] [ExTRI, NTNU.Curated; PMID 18848838]
25. FOS+JUNB complex induces transcription of [this gene product] [ExTRI, NTNU.Curated; PMID 18848838]
26. FOS+JUND complex induces transcription of [this gene product] [ExTRI, NTNU.Curated; PMID 18848838]
27. FOXP3 (Forkhead box protein P3) regulates transcription of [this gene product] [HTRIdb; PMID 20554955]
28. HDAC1 (Histone deacetylase 1) represses transcription of [this gene product] [TRRUST; PMID 19351825]
29. HDAC10 (Polyamine deacetylase HDAC10) represses transcription of [this gene product] [TRRUST; PMID 20680488]
30. JUN complex induces transcription of [this gene product] [ExTRI, NTNU.Curated; PMID 18848838]
31. JUN (Transcription factor Jun) induces transcription of [this gene product] [ExTRI, NTNU.Curated; PMID 18848838]
32. JUNB complex induces transcription of [this gene product] [ExTRI, NTNU.Curated; PMID 18848838]
33. JUNB+JUND complex induces transcription of [this gene product] [ExTRI, NTNU.Curated; PMID 18848838]
34. JUND complex induces transcription of [this gene product] [ExTRI, NTNU.Curated; PMID 18848838]
35. JUN+JUNB complex induces transcription of [this gene product] [ExTRI, NTNU.Curated; PMID 18848838]
36. JUN+JUND complex induces transcription of [this gene product] [ExTRI, NTNU.Curated; PMID 18848838]
37. KLF6 (Krueppel-like factor 6) induces transcription of [this gene product] [ExTRI, GEREDB, NTNU.Curated, TRRUST, DoRothEA confidence D; PMID 19808645]
38. MED23 (Mediator of RNA polymerase II transcription subunit 23) induces transcription of [this gene product] [TRRUST; PMID 12543799]
39. MYC (Myc proto-oncogene protein) regulates transcription of [this gene product] [HTRIdb; PMID 18414489]
40. NFE2L2 (Nuclear factor erythroid 2-related factor 2) represses transcription of [this gene product] [ExTRI, NTNU.Curated; PMID 22869588]
41. PPARA (Peroxisome proliferator-activated receptor alpha) represses transcription of [this gene product] [ExTRI, NTNU.Curated, TRRUST, DoRothEA confidence D; PMID 18848838]
42. PPARG (Peroxisome proliferator-activated receptor gamma) represses transcription of [this gene product] [ExTRI, GEREDB, NTNU.Curated, ReMap, TRRUST, DoRothEA confidence B; PMID 19808645]
43. RBMX (RNA-binding motif protein, X chromosome) induces transcription of [this gene product] [TRRUST; PMID 16707624]
44. RXRA (Retinoic acid receptor RXR-alpha) represses transcription of [this gene product] [ExTRI, NTNU.Curated; PMID 18848838]
45. TFE3 (Transcription factor E3) represses transcription of [this gene product] [ExTRI, NTNU.Curated; PMID 24037087]
46. USF1 (Upstream stimulatory factor 1) induces transcription of [this gene product] [ExTRI, NTNU.Curated; PMID 11376942]
47. hsa-miR-373-3p targets the mRNA of [this gene product] [miRTarBase; PMID 21271679, 26196741]
48. hsa-miR-135a targets the mRNA of [this gene product] [miRTarBase; PMID 26885264]
49. hsa-miR-141-3p targets the mRNA of [this gene product] [miRTarBase; PMID 32984347]
50. hsa-miR-146;hsa-miR-146a targets the mRNA of [this gene product] [miRTarBase; PMID 38180639]
51. hsa-miR-152-5p targets the mRNA of [this gene product] [miRTarBase; PMID 32056038]
52. hsa-miR-17-5p targets the mRNA of [this gene product] [ncRDeathDB; PMID 20656682]
53. hsa-miR-204-5p targets the mRNA of [this gene product] [miRTarBase; PMID 27121770]
54. hsa-miR-20b* targets the mRNA of [this gene product] [miRTarBase; PMID 32013265]
55. hsa-miR-211 targets the mRNA of [this gene product] [miRTarBase; PMID 27121770]
56. hsa-miR-223-3p targets the mRNA of [this gene product] [miRTarBase; PMID 33481338]
57. Phosphorylation at Ser308 by PRKAG2 [PhosphoSite, SIGNOR; PMID 23453806]; PRKAG1 [PhosphoSite, SIGNOR; PMID 23453806]; PRKAG3 [PhosphoSite, SIGNOR; PMID 23453806]; PRKAA1 [PhosphoSite, SIGNOR; PMID 23453806]; PRKAB1 [PhosphoSite, SIGNOR; PMID 23453806]; PRKAB2 [PhosphoSite, SIGNOR; PMID 23453806]; PRKAA2 [PhosphoSite, SIGNOR; PMID 23453806]
58. Phosphorylation at Thr349 by MAPK1 [PhosphoSite, SIGNOR; PMID 31320475]
59. Phosphorylation at Ser361 by MAPK14 [PhosphoSite]
60. Binding partners, no direction known: ECD [HINT, IntAct, Lit-BM-17; PMID 23880345, 38270169]; HDAC1 [HINT, HPRD; PMID 12821938, 20826751]; PTPN11 [HINT, Lit-BM-17; PMID 26527736, 26919541]; SLC2A1 [BioGRID, HINT; PMID 23453806, 34478732, 36890792]; SMURF2 [HPRD, SPIKE; PMID 15231748]; TXN [BioGRID, HINT, HPRD, HuRI, InnateDB, IntAct, KEGG, Lit-BM-17, NetPath; PMID 10814541, 16766796, 19605364, 21636804, 23519408, 24198286, 34085839, 34941434, 10419473, 16269462, 20023662, 23880345, 24389582, 32296183, 17603038, 19018770, 21705327]; [this gene product] [HINT, NetPath; PMID 23519408, 24389582, 21636804]; VAV2 [HINT, Lit-BM-17; PMID 26919541]; ZBTB16 [HPRD, SPIKE; PMID 12821938]; ZBTB32 [HPRD, Lit-BM-17; PMID 12821938]

Intercellular roles and location: intracellular
NetPath pathways: Tumor necrosis factor (TNF) alpha

Target: TXNIP
Identifier: Q9H3M7
Protein name: Thioredoxin-interacting protein